Organism: Bacteroides uniformis ATCC 8492
Source: RegPrecise 3
Regulator type: RNA regulatory element
Size: 11 genes in 2 operons
Method: comparative genomics reconstruction; positions are relative to the first gene's start codon

Regulated operons:
- omp_thi-pnuT-tnr3. Element: TTCAACTAAGGGGTG... at -128 (score 51.1). Genes: omp_thi (BACUNI_02372): Predicted thiamin-specific outer membrane transporter, TonB-dependent; pnuT (BACUNI_02373): Predicted thiamin transporter PnuT; tnr3 (BACUNI_02374): Thiamin pyrophosphokinase (EC 2.7.6.2).
- thiS-thiE-thiG-thiC-thiH-thiF-thiE1-thiD. Element: TAAAGACAAAGGGGT... at -147 (score 59.9). Genes: thiS (BACUNI_00698): Sulfur carrier protein ThiS; thiE (BACUNI_00699): Thiamin-phosphate pyrophosphorylase (EC 2.5.1.3); thiG (BACUNI_00700): Thiazole synthase; thiC (BACUNI_00701): Phosphomethylpyrimidine synthase; thiH (BACUNI_00702): 2-iminoacetate synthase (EC 1.3.99.n2); thiF (BACUNI_00703): Sulfur carrier protein adenylyltransferase ThiF; thiE1 (BACUNI_00704): Thiamin-phosphate pyrophosphorylase (EC 2.5.1.3); thiD (BACUNI_00705): Phosphomethylpyrimidine kinase (EC 2.7.4.7).

Regulon: TPP regulon
Biological process: Thiamine biosynthesis
Effector: Thiamine pyrophosphate
Regulator family: RF00059
Regulog: TPP - Bacteroidaceae
